ABCA4 (ATP binding cassette subfamily A member 4)
Homo sapiens, PhosphoSitePlus regulatory sites

Protein type: Membrane protein, integral; Membrane protein, multi-pass; Transporter; Transporter, ABC family
UniProt: P78363

Modified sites with a known effect (4):
- T901 phosphorylation: LEKTEPLtEETEDPE | function: protein stabilization; protein conformation | PMID 21721517
- S1185 phosphorylation: SCSSKGFsTTCPAHV | function: enzymatic activity, induced | PMID 21721517
- T1313 phosphorylation: PREKAGQtPQDSNVC | function: enzymatic activity, induced | PMID 21721517
- S1317 phosphorylation: AGQTPQDsNVCSPGA | function: enzymatic activity, induced | PMID 21721517
